Organism: Saccharomyces cerevisiae S288C
Source: YMDB

## Proteins
Dihydrolipoyl dehydrogenase, mitochondrial (LPD1, YFL018C, P09624); Alcohol dehydrogenase 3, mitochondrial (ADH3, YMR083W, P07246); Aldehyde dehydrogenase [NAD(P)+] 1 (ALD2, YMR170C, P47771); Potassium-activated aldehyde dehydrogenase, mitochondrial (ALD4, YOR374W, P46367); Pyruvate decarboxylase isozyme 2 (PDC5, YLR134W, P16467); Pyruvate decarboxylase isozyme 3 (PDC6, YGR087C, P26263); Aldehyde dehydrogenase [NAD(P)+] 2 (ALD3, YMR169C, P54114); Magnesium-activated aldehyde dehydrogenase, cytosolic (ALD6, YPL061W, P54115); Alcohol dehydrogenase 1 (ADH1, YOL086C, P00330); Alcohol dehydrogenase 4 (ADH4, YGL256W, P10127); Pyruvate decarboxylase isozyme 1 (PDC1, YLR044C, P06169); Alcohol dehydrogenase 5 (ADH5, YBR145W, P38113); Alcohol dehydrogenase 2 (ADH2, YMR303C, P00331); Acetyl-coenzyme A synthetase 1 (ACS1, YAL054C, Q01574); Acetyl-coenzyme A synthetase 2 (ACS2, YLR153C, P52910); Dihydrolipoyllysine-residue acetyltransferase component of pyruvate dehydrogenase complex, mitochondrial (PDA2, YNL071W, P12695); Phosphoglucomutase-2 (PGM2, YMR105C, P37012); Phosphoglucomutase-1 (PGM1, YKL127W, P33401); Hexokinase-2 (HXK2, YGL253W, P04807); Putative hexokinase YLR446W (NGK1, YLR446W, Q06204); Hexokinase-1 (HXK1, YFR053C, P04806); 6-phosphofructokinase subunit alpha (PFK1, YGR240C, P16861); 6-phosphofructokinase subunit beta (PFK2, YMR205C, P16862); Fructose-1,6-bisphosphatase (FBP1, YLR377C, P09201); Glucose-6-phosphate isomerase (PGI1, YBR196C, P12709); Fructose-bisphosphate aldolase (FBA1, YKL060C, P14540); Pyruvate kinase 1 (PYK1, YAL038W, P00549); Pyruvate kinase 2 (PYK2, YOR347C, P52489); Putative glucokinase-2 (EMI2, YDR516C, Q04409); Phosphoenolpyruvate carboxykinase [ATP] (PCK1, YKR097W, P10963); Glucokinase-1 (GLK1, YCL040W, P17709); Phosphoglycerate kinase (PGK1, YCR012W, P00560); Glyceraldehyde-3-phosphate dehydrogenase 1 (TDH1, YJL052W, P00360); Glyceraldehyde-3-phosphate dehydrogenase 2 (TDH2, YJR009C, P00358); Aldehyde dehydrogenase 1, mitochondrial (ALD1, P22281); Glyceraldehyde-3-phosphate dehydrogenase 3 (TDH3, YGR192C, P00359); Triosephosphate isomerase (TPI1, YDR050C, P00942); NADP-dependent alcohol dehydrogenase 7 (ADH7, YCR105W, P25377); NADP-dependent alcohol dehydrogenase 6 (ADH6, YMR318C, Q04894); Bifunctional protein GAL10 (GAL10, YBR019C, P04397); Pyruvate dehydrogenase E1 component subunit alpha, mitochondrial (PDA1, YER178W, P16387); Pyruvate dehydrogenase E1 component subunit beta, mitochondrial (PDB1, YBR221C, P32473); Glucose-6-phosphate 1-epimerase (YMR099C, Q03161); Phosphoglucomutase YMR278W (PRM15, YMR278W, Q03262); Enolase-related protein 1/2 (ERR1, YOR393W, Q12007); Enolase-related protein 3 (ERR3, YMR323W, P42222); Enolase 1 (ENO1, YGR254W, P00924); Enolase 2 (ENO2, YHR174W, P00925); Phosphoglycerate mutase 1 (GPM1, YKL152C, P00950); Putative phosphoglycerate mutase DET1 (DET1, YDR051C, Q99288); Probable phosphoglycerate mutase YOR283W (YOR283W, Q12040); Phosphoglycerate mutase 3 (GPM3, YOL056W, Q12326); Phosphoglycerate mutase 2 (GPM2, YDL021W, Q12008)

## Metabolites
Acetaldehyde; Acetic acid; D-Glyceraldehyde 3-phosphate; Beta-D-Glucose; Pyruvic acid; Oxalacetic acid; L-Lactic acid; Glyceric acid 1,3-biphosphate; Alpha-D-Glucose; Phosphoenolpyruvic acid; D-Glucose; Glucose 1-phosphate; Beta-D-Glucose 6-phosphate; Acetyl-CoA; Dihydroxyacetone phosphate; Thiamine pyrophosphate; 2,3-bisphospho-D-glyceric acid; 3-phospho-D-glyceroyl dihydrogen phosphate; 2-phospho-D-glyceric acid; 3-phospho-D-glyceric acid; Ethanol; Glucose 6-phosphate; alpha-D-glucose 1-phosphate; 2-phospho-d-glycerate; (S)-Lactate; acetate; phosphoenolpyruvate; pyruvate

## Reactions of these enzymes among the pathway's metabolites
1. Adenosine triphosphate + Acetic acid + Coenzyme A => Adenosine monophosphate + Pyrophosphate + Acetyl-CoA; enzyme: Acetyl-coenzyme A synthetase 1 (ACS1)
2. D-Glucose + Adenosine triphosphate => Glucose 6-phosphate + ADP; enzyme: Putative glucokinase-2 (EMI2)
3. Alpha-D-Glucose + Adenosine triphosphate => Glucose 6-phosphate + ADP; enzyme: Putative glucokinase-2 (EMI2)
4. Adenosine triphosphate + Beta-D-Glucose => ADP + Beta-D-Glucose 6-phosphate; enzyme: Putative glucokinase-2 (EMI2)
5. Beta-D-Glucose 6-phosphate <=> Glucose 1-phosphate; enzyme: Phosphoglucomutase-2 (PGM2), Phosphoglucomutase-1 (PGM1)
6. Glucose 1-phosphate => Glucose 6-phosphate; enzyme: Phosphoglucomutase-2 (PGM2), Phosphoglucomutase-1 (PGM1)
7. Adenosine triphosphate + Oxalacetic acid <=> ADP + Phosphoenolpyruvic acid; enzyme: Phosphoenolpyruvate carboxykinase [ATP] (PCK1)
8. Phosphoenolpyruvic acid + hydron + ADP => Pyruvic acid + Adenosine triphosphate; enzyme: Pyruvate kinase 1 (PYK1)
9. Pyruvic acid + hydron => Carbon dioxide + Acetaldehyde; enzyme: Pyruvate decarboxylase isozyme 2 (PDC5), Pyruvate decarboxylase isozyme 1 (PDC1)
10. Adenosine triphosphate + Pyruvic acid <=> ADP + Phosphoenolpyruvic acid; enzyme: Pyruvate kinase 1 (PYK1)
11. Adenosine triphosphate + Oxalacetic acid => Phosphoenolpyruvic acid + Carbon dioxide + ADP; enzyme: Phosphoenolpyruvate carboxykinase [ATP] (PCK1)
12. Adenosine triphosphate + D-Glucose => Beta-D-Glucose 6-phosphate + hydron + ADP; enzyme: Glucokinase-1 (GLK1)
13. Dihydroxyacetone phosphate <=> D-Glyceraldehyde 3-phosphate; enzyme: Triosephosphate isomerase (TPI1)
14. 2-phospho-D-glyceric acid <=> Phosphoenolpyruvic acid + water; enzyme: Enolase 2 (ENO2)
15. 2-phospho-D-glyceric acid <=> 3-phospho-D-glyceric acid; enzyme: Phosphoglycerate mutase 1 (GPM1)
16. Adenosine triphosphate + 3-phospho-D-glyceric acid <=> 3-phospho-D-glyceroyl dihydrogen phosphate + ADP; enzyme: Phosphoglycerate kinase (PGK1)
17. 3-phospho-D-glyceroyl dihydrogen phosphate <=> 2,3-bisphospho-D-glyceric acid + hydron; enzyme: Phosphoglycerate mutase 1 (GPM1)
18. Glyceric acid 1,3-biphosphate <=> 2,3-bisphospho-D-glyceric acid; enzyme: Phosphoglycerate mutase 2 (GPM2)

Pathway: Glycolysis / Gluconeogenesis